Reaction: 17beta-hydroxyandrostan-1,3-dione + a reduced two electron carrier = Delta(1)-dihydrotestosterone + Acceptor + H2O
Not balanced or not checked.

The same reaction in each source database:
- MetaCyc: Delta1-dihydrotestosterone + H2O + an oxidized electron carrier => 17-hydroxyandrostan-1,3-dione + a reduced two electron carrier

Names: 3-oxo-Delta(1)-steroid hydratase/dehydrogenase
EC numbers: 1.17.99.11 (3-oxo-Delta(1)-steroid hydratase/dehydrogenase)
Source identifiers: MetaCyc RXN-21495
MetaNetX MNXR193173
